Pathway figure: Figure depicts the capacity of irisin to affect multiple pathways involved in age-associated neurodegeneration and mechanisms underlying AD pathogenesis
Paper: Irisin: A Multifaceted Hormone Bridging Exercise and Disease Pathophysiology. Ilaria Paoletti, et al. Int J Mol Sci. 2024 Dec;25(24). PMC11676223, F3
Candidate Homo sapiens genes, from OCR of the figure and alias matching: JAK2, STAT6, NGF, FNDC5, IGF1, BDNF, SIRT1

Caption: The figure depicts the capacity of irisin to affect multiple pathways involved in age-associated neurodegeneration and mechanisms underlying AD pathogenesis. Irisin serves as a crucial link between muscle contraction, myokine secretion, and brain function, embodying the concept of the muscle–brain axis. It has been shown to have potent (1) anti-inflammatory and (2) neuroprotective effects, such as protecting against Aβ neurotoxicity, reducing the release of pro-inflammatory cytokines, like IL-1β and IL-6, and inhibiting the expression of COX-2 and NF-κB in astrocytes. Irisin’s neuroprotective actions extend to preventing neuronal damage in conditions like middle cerebral artery occlusion and brain infarction, as well as mitigating microglial activation, neutrophil infiltration, and the expression of TNF-α and IL-6 via the ERK1/2 and Akt signaling pathways. Additionally, it counters the TLR4/MyD88-mediated neuroinflammatory response. The integrin αV/β5 receptor, which is highly expressed in microglia, plays a key role in irisin’s effects. Irisin has been shown to promote the shift from an M1 pro-inflammatory phenotype to an M2-like anti-inflammatory phenotype in microglia, leading to changes in their morphology. This shift is associated with an increase in AMPK phosphorylation and the expression of the anti-apoptotic protein Bcl-2. The interaction between irisin and BDNF signaling is also essential in neurodegenerative diseases, particularly Alzheimer’s disease (AD). For example, FNDC5 overexpression can mitigate the inhibitory effects of Aβ1-42 oligomers on BDNF expression. Exercise has been linked to increased (3) lactate levels and elevated hippocampal BDNF expression, with SIRT1 histone deacetylase activating the PGC-1α/FNDC5 signaling pathway to induce BDNF expression. Irisin’s (3) antidepressant potential is particularly relevant for managing neuropsychiatric symptoms in AD. Its ability to enhance dopaminergic activity (i.e., right side of the figure) may help address the pathophysiology of depression. Specifically, irisin-induced BDNF expression can activate dopamine D3 receptor-mediated signaling through the Akt and ERK pathways, fine-tuning dopamine release and contributing to a reduction in Aβ deposits and the overall Aβ burden
